Published model iCR744: Methane metabolism
Organism: an organism that the file does not name
1 reaction and 2 genes.
The model file names no subsystems; reactions are grouped by the subsystem or pathway that their identifiers have in BiGG, VMH, KEGG or MetaCyc, so a group may be only a fragment of its pathway.

1. formate dehydrogenase, EC 1.2.1.2
   for + nad -> co2 + nadh  (cytoplasm)
   Genes: Rfer_3260 or Rfer_3261

Genes: Rfer_3260, Rfer_3261